Pseudouridine 5'-phosphate
KEGG compound C01168

## Properties
  Formula: C9H13N2O9P
  Exact mass: 324.0359
  Mol weight: 324.18

## Reactions
  Uracil + D-Ribose 5-phosphate <=> Pseudouridine 5'-phosphate + H2O (R01055, EC 4.2.1.70)
  ATP + Pseudouridine <=> ADP + Pseudouridine 5'-phosphate (R03315, EC 2.7.1.83)
  Pseudouridine 5'-phosphate + H2O <=> Pseudouridine + Orthophosphate (R11180, EC 3.1.3.96)

## Pathways
  Pyrimidine metabolism (map00240)
  Metabolic pathways (map01100)

## Cross-references
  CAS: 1157-60-4
  PubChem: 4395
  ChEBI: 18116
  PDB-CCD: PSU[PDBj]
  NIKKAJI: J2.731.765K
